Organism: Pseudomonas putida (strain GB-1)

Sub-pathway: 3-deoxy-D-manno-octulosonate from D-ribulose 5-phosphate
Step 2 of 3: 2-dehydro-3-deoxyphosphooctonate aldolase, gene kdsA (PputGB1_1165), UniProt B0KSB8, EC 2.5.1.55
  D-arabinose 5-phosphate + phosphoenolpyruvate + H2O = 3-deoxy-alpha-D-manno-2-octulosonate-8-phosphate + phosphate [RHEA:14053]
  Location: Cytoplasm
  Evidence for the pathway: by sequence model

Pathway: 3-deoxy-D-manno-octulosonate biosynthesis (carbohydrate biosynthesis) in Pseudomonas putida (strain GB-1).
